Organism: Nostoc sp. PCC 7120
Source: RegPrecise 3
Regulator type: Transcription factor
Regulation mode: repressor (activator)
Size: 17 genes in 10 operons
Method: comparative genomics reconstruction; positions are relative to the first gene's start codon

Regulated operons:
- nifX-nifK1-nifK2-nifW-hesA-hesB. Site: AGTGACAGAATTCATA at 21 (score 4.3). Genes: nifX (all1436): Nitrogen fixation protein; nifK1 (all1435): Nitrogen fixation protein; nifK2 (asl1434): Nitrogen fixation protein; nifW (all1433): Nitrogenase-stabilizing/protective protein; hesA (all1432): Nitrogen fixation related protein; hesB (all1431): Nitrogen fixation related protein.
- sufR. Site: TGTTGTCAAAGTCAAA at -42 (score 3.7). Genes: sufR (all2491): Iron-sulfur cluster biogenesis regulator, DeoR family.
- nifB. Site: ACTGCTATAAATCTTA at -299 (score 3.1). Genes: nifB (all1517): FeMo nitrogenase cofactor biosynthesis protein.
- Cyan7425_4795. Site: GATGAAATGGATCGCA at -343 (score 3.1). Genes: Cyan7425_4795 (all1439): Mo-dependent nitrogenase family protein.
- coxB-coxA-coxC. Site: TCTGGAATAATTCCCC at -222 (score 3.1). Genes: coxB (alr2514): Cytochrome c oxidase subunit 2 (EC 1.9.3.1); coxA (alr2515): Cytochrome c oxidase subunit 1 (EC 1.9.3.1); coxC (alr2516): Cytochrome c oxidase subunit 3 (EC 1.9.3.1).
- cce_0244. Site: GTTGATTTAATTCATA at -54 (score 4.2). Genes: cce_0244 (all1210): Conserved hypothetical protein.
- gap2. Sites: TATGATTGGGGTCAAA at -56 (score 3.8); TGTGATTAGAGTCGCA at -1 (score 4.1). Genes: gap2 (all5062): Glyceraldehyde-3-phosphate dehydrogenase (EC 1.2.1.59).
- ackA. Site: AATGATATAGCTCACA at -44 (score 4.4). Genes: ackA (all2561): Acetate kinase (EC 2.7.2.1).
- cupS. Sites: TTTGATAATTATCATA at -141 (score 4.2); TGTGATAAAAATTAAA at -62 (score 4.3). Genes: cupS (alr1320): Carbon dioxide uptake protein.
- ppa. Site: TGTGATATTTTTCCAC at -160 (score 3.7). Genes: ppa (all3570): inorganic pyrophosphatase.

Regulon: Crp regulon
Effector: Cyclic 3',5'-AMP
Regulator family: CRP
Regulator locus tag: alr0295
Regulog: Crp - Cyanobacteria
